Caption: Schematic depicting the proposed model of FSHR monomer/oligomer-dependent modulation of cAMP signaling. (A) Higher physiological concentrations of FSH glycoforms (30 ng/ml), mediates the re-organization of FSHR oligomers into monomers at the plasma membrane, activating the Gαs-adenylyl cyclase-cAMP-PKA-CREB pathway and resulting in high cre-responsive gene activation. (B) Lower physiological concentrations of FSH glycoforms (1 ng/ml). FSHR monomer-homomer populations remain quiescent or further associate to promote FSHR oligomerization. This results in lower levels of cAMP and cre-responsive gene activation. This may have implications on granulosa cell functions including steroidogenesis, granulosa cell proliferation, follicle recruitment and selection, and follicle survival. Dashed arrows indicate proteins in the cAMP pathway that were not investigated, but are concordant with published literature. FSH glycoforms are modelled, FSHR is represented by an alpha-fold model (blue) and structural depiction of adenylyl cyclase (green).
Paper: Differential FSH Glycosylation Modulates FSHR Oligomerization and Subsequent cAMP Signaling. Uchechukwu T. Agwuegbo, et al. Front Endocrinol (Lausanne). 2021;12:765727. PMC8678890, F5
Pathway figure: Differential FSH Glycosylation Modulates FSHR Oligomerization and Subsequent cAMP Signaling
